Ortholog: speckle targeted PIP5K1A-regulated poly(A) polymerase
KEGG ortholog K18709
Symbol: TUT1
EC: 2.7.7.19, 2.7.7.52

[Functional classification]
KEGG Orthology (KO) > Brite Hierarchies > Protein families: genetic information processing > Messenger RNA biogenesis
Enzymes > 2. Transferases > 2.7  Transferring phosphorus-containing groups > 2.7.7  Nucleotidyltransferases > 2.7.7.19  polynucleotide adenylyltransferase
Enzymes > 2. Transferases > 2.7  Transferring phosphorus-containing groups > 2.7.7  Nucleotidyltransferases > 2.7.7.52  RNA uridylyltransferase
Messenger RNA biogenesis > Eukaryotic type > mRNA processing factors > 3' end processing > Poly(A) addition factors

[Genes in model organisms]
Homo sapiens (human): TUT1
Mus musculus (house mouse): Tut1
Rattus norvegicus (rat): Tut1
Danio rerio (zebrafish): tut1

[Cross-references]
GO: 0004652 0050265

[References]
Laishram RS and Anderson RA. The poly A polymerase Star-PAP controls 3'-end cleavage by promoting CPSF interaction and specificity toward the pre-mRNA. EMBO J 29:4132-45 (2010) doi:10.1038/emboj.2010.287
Trippe R et al. Identification, cloning, and functional analysis of the human U6 snRNA-specific terminal uridylyl transferase. RNA 12:1494-504 (2006) doi:10.1261/rna.87706
